Organism: Pseudomonas aeruginosa PAO1
Location: Cytoplasmic Membrane
General function: protein phosphorylation
Specific function: protein kinase activity, ATP binding, catalytic activity, transferase activity, transferring phosphorus-containing groups

Reactions:
Protein-L-serine-or-L-threonine + ATP => Protein-Ser-or-Thr-phosphate + ADP + Hydrogen ion

Gene Ontology:
Function: protein kinase activity; ATP binding; catalytic activity; transferase activity, transferring phosphorus-containing groups
Process: protein phosphorylation

Protein: probable serine/threonine-protein kinase (PA1782)